MNXR155012: Transport of Octenoyl Carnitine into the Extra Cellular Space

Reaction: (4S)-4-[(2E)-2-Octenoyloxy]-4-(trimethylammonio)butanoate [side 1] = (4S)-4-[(2E)-2-Octenoyloxy]-4-(trimethylammonio)butanoate [side 2]
Mass and charge balanced. Transport between compartments.
Compounds:
- (4S)-4-[(2E)-2-Octenoyloxy]-4-(trimethylammonio)butanoate (MNXM744663; chebi:176711), C15H27NO4, charge 0, SMILES CCCCC/C=C/C(=O)O[C@@H](CCC(=O)[O-])[N+](C)(C)C

The same reaction in each source database:
- BiGG C81CRNe (Transport of Octenoyl Carnitine into the Extra Cellular Space): Octenoyl Carnitine [extracellular] = Octenoyl Carnitine [cytosol]
- BiGG EX_c81crn_e (Exchange of Octenoyl Carnitine): Octenoyl Carnitine [model boundary] = Octenoyl Carnitine [extracellular]
- VMH C81CRNe: octenoyl carnitine [cytosol] => octenoyl carnitine [extracellular]
- VMH C81CRNtr: octenoyl carnitine [extracellular] => octenoyl carnitine [cytosol]
